A lipid-related gene of Saccharomyces cerevisiae S288c (LIPID MAPS Proteome Database).

EC Number: 3.2.1.10
KEGG pathways: Metabolic pathways; Starch and sucrose metabolism
BioCyc pathways: glycogen degradation
Reactome pathways: Amino acid transport across the plasma membrane
GO function: cation binding (IEA); oligo-1,6-glucosidase activity (IDA); sucrose alpha-glucosidase activity (IDA)
GO process: disaccharide catabolic process (IMP); maltose metabolic process (IEA)
GO component: mitochondrion (IEA)
Domains: Glycoside hydrolase superfamily; Glycoside hydrolase, catalytic domain; Glycoside hydrolase, family 13; Glycosyl hydrolase, family 13, all-beta; Glycosyl hydrolase, family 13, catalytic domain; Glycosyl hydrolase, family 13, subfamily, catalytic domain

This is IMA1, oligo-1,6-glucosidase IMA1 (Saccharomyces cerevisiae S288c).